MNXR112715: 3-methylfumaryl-CoA hydratase

Reaction: 3-methylfumaryl-CoA + H2O = (3S)-citramalyl-CoA
Mass and charge balanced.
Compounds:
- 3-methylfumaryl-CoA (MNXM12237; chebi:75636), C26H35N7O19P3S, charge -5, SMILES C/C(=C\C(=O)SCCNC(=O)CCNC(=O)[C@H](O)C(C)(C)COP(=O)([O-])OP(=O)([O-])OC[C@H]1O[C@@H](N2C=NC3=C2N=CN=C3N)[C@H](O)[C@@H]1OP(=O)([O-])[O-])C(=O)[O-]
- H2O (WATER; mnx:WATER), H2O, charge 0, SMILES [H]O[H]
- (3S)-citramalyl-CoA (MNXM163785; chebi:58668), C26H37N7O20P3S, charge -5, SMILES CC(C)(COP(=O)([O-])OP(=O)([O-])OC[C@H]1O[C@@H](N2C=NC3=C2N=CN=C3N)[C@H](O)[C@@H]1OP(=O)([O-])[O-])[C@@H](O)C(=O)NCCC(=O)NCCSC(=O)C[C@](C)(O)C(=O)[O-]
EC numbers: 4.2.1.153 (3-methylfumaryl-CoA hydratase)

The same reaction in each source database:
- KEGG R09282 (3-methylfumaryl-CoA hydratase; (3S)-citramalyl-CoA hydro-lyase (3-methylfumaryl-CoA-forming)): 3-Methylfumaryl-CoA + H2O <=> (3S)-Citramalyl-CoA
- MetaCyc RXN-8965: (3S)-citramalyl-CoA <= 3-methylfumaryl-CoA + H2O
- Rhea 38271: (3S)-citramalyl-CoA = 3-methylfumaryl-CoA + H2O
- ModelSEED rxn16142 ((3S)-citramalyl-CoA hydro-lyase (mesaconyl-C4-CoA-forming); R09282): H2O + Mesaconyl-C4-CoA = L-Citramalyl-CoA
